HOXA13
Type: protein
Organism: Homo sapiens
Identifier: P31271
Protein name: Homeobox protein Hox-A13

Curated causal relations that act on it:
1. KDM6A (Lysine-specific demethylase 6A) increases the expression of HOXA13 by transcriptional regulation.
  Evidence (PMID 24561908; Homo sapiens): Evidence for direct involvement of UTX in regulation of HOX gene activity was demonstrated through UTX knockdown experiments in HEK293T cells in which loss of UTX induced transcriptional repression of HOXA and HOXC clusters.